A KEGG ortholog group

Reactions catalysed
Quillaic acid 3-O-beta-D-xylosyl-1,3-(beta-D-galactosyl-1,2)-beta-D-glucuronide-28-O-beta-D-apiosyl-1,3-beta-D-xylosyl-1,4-alpha-L-rhamnosyl-1,2-beta-D-fucoside <=> Quillaic acid 3-O-beta-D-xylosyl-1,3-(beta-D-galactosyl-1,2)-beta-D-glucuronide 28-O-beta-D-apiosyl-1,3-beta-D-xylosyl-1,4-(beta-D-glucosyl-1,3)-alpha-L-rhamnosyl-1,2-(alpha-L-rhamnosyl-1,3)-4-O-acetyl-beta-D-fucoside (R13165)

Pathways
Biosynthesis of various plant secondary metabolites (map00999)
Metabolic pathways (map01100)
Biosynthesis of secondary metabolites (map01110)

Modules
QS-7 biosynthesis, 2,3-epoxysqualene => QS-7 (M00971)

Functional classification
Glycosyltransferase reactions [br08203.html] > Other reactions

This ortholog is beta-1,3-glucosyltransferase.
KEGG ortholog K26495
Symbol: UGT91AP1
EC: 2.4.1.-

References
Reed J et al. Elucidation of the pathway for biosynthesis of saponin adjuvants from the soapbark tree. Science 379:1252-1264 (2023) doi:10.1126/science.adf3727
